phosphoglycerate phosphatase
Rhea reaction RHEA:21156

Enzyme classification: EC 3.1.3.20, phosphoglycerate phosphatase
Equation: (2R)-2-phosphoglycerate + H2O = (R)-glycerate + phosphate
Left side:
- (2R)-2-phosphoglycerate [2-phosphonato-D-glycerate(3−)]: CHEBI:58289; formula C3H4O7P, charge -3; SMILES O=C([O-])[C@@H](CO)OP(=O)([O-])[O-]
- H2O [water]: CHEBI:15377; formula H2O, charge 0; SMILES O
Right side:
- (R)-glycerate [D-glycerate]: CHEBI:16659; formula C3H5O4, charge -1; SMILES O=C([O-])[C@H](O)CO
- phosphate [hydrogenphosphate]: CHEBI:43474; formula HO4P, charge -2; SMILES O=P([O-])([O-])O
Reaction SMILES (left to right): O=C([O-])[C@@H](CO)OP(=O)([O-])[O-].[H]O[H]>>O=C([O-])[C@H](O)CO.O=P([O-])([O-])O
Status: approved, chemically balanced.
Gene Ontology function: GO:0050192 phosphoglycerate phosphatase activity
Cross-references: MetaCyc PHOSPHOGLYCERATE-PHOSPHATASE-RXN; KEGG R01748

Literature: PMID:4284998
